MNXR195435: 5-dehydro-4-deoxyglucarate aldolase

Reaction: pyruvate (MNXM23) + 2-hydroxy-3-oxopropanoate (MNXM475) = 5-dehydro-4-deoxy-D-glucarate (MNXM854)
Mass and charge balanced.
Compounds:
- pyruvate (MNXM23; chebi:15361), C3H3O3, charge -1, SMILES CC(=O)C(=O)[O-]
- 2-hydroxy-3-oxopropanoate (MNXM475; chebi:57978), C3H3O4, charge -1, SMILES O=CC(O)C(=O)[O-]
- 5-dehydro-4-deoxy-D-glucarate (MNXM854; chebi:42819), C6H6O7, charge -2, SMILES O=C([O-])C(=O)C[C@H](O)[C@@H](O)C(=O)[O-]
EC numbers: 4.1.2.20 (2-dehydro-3-deoxyglucarate aldolase)

The same reaction in each source database:
- BiGG GLCRAL (5-dehydro-4-deoxyglucarate aldolase): 2-Hydroxy-3-oxopropanoate + Pyruvate = 5-Dehydro-4-deoxy-D-glucarate
- BiGG GLCRAL_1 (5 dehydro 4 deoxyglucarate aldolase): Pyruvate + 2 Hydroxy 3 oxopropanoate C3H3O4 = 5 Dehydro 4 deoxy D glucarate C6H6O7
- KEGG R02754 (5-dehydro-4-deoxy-D-glucarate tartronate-semialdehyde-lyase): 5-Dehydro-4-deoxy-D-glucarate <=> Pyruvate + 2-Hydroxy-3-oxopropanoate
- Rhea 27726: 5-dehydro-4-deoxy-D-glucarate = 2-hydroxy-3-oxopropanoate + pyruvate
- SABIO-RK 2633: 5-Dehydro-4-deoxy-D-glucarate = Pyruvate + 2-Hydroxy-3-oxopropanoate
- ModelSEED rxn01990 (5-Dehydro-4-deoxy-D-glucarate tartronate-semialdehyde-lyase; 5-dehydro-4-deoxy-D-glucarate aldolase; 5-dehydro-4-deoxyglucarate aldolase; R02754): 5-Dehydro-4-deoxy-D-glucarate = Pyruvate + Tartronate semialdehyde
